Text mining of the figure suggests these Homo sapiens genes: CD44, BAX, SRC, SMAD2, IGF1, ABCG2, H19, STAT3

Caption: Synergistic mechanisms of curcumin-loaded hydrogels in multimodal cancer therapy: combinatorial strategies with chemotherapy, miRNA/genetic therapeutics, and photothermal/nanoagents. (Top Left) Synergy with miRNA/genetic therapeutics: curcumin-loaded HA-PEI hydrogels co-deliver miRNAs to reprogram the tumor microenvironment. They repolarize tumor-associated macrophages (TAMs) from M2 to M1 phenotype and regulate epigenetic factors in colorectal, lung, and triple-negative breast cancers. (Top Right) Synergy with photothermal/nanoagents: nanotechnology-enhanced systems, including metallopharmaceutical hydrogels (Pd), lipidic nanoconstructs, and GO-based hydrogels, overcome bioavailability limitations. These platforms enable multimodal anticancer therapy by integrating photothermal effects with drug delivery. (Middle) Curcumin + Chemotherapy and its core pathway mechanisms: The central core pattern shows curcumin (represented by yellow dots) and four representative chemotherapeutics (5-FU, FOLFOX, Oxaliplatin, Doxorubicin) being delivered into the hydrogel network. Curcumin triggers the mitochondrial apoptotic cascade by upregulating caspases (caspase-3/8/9) and downregulating cyclin D1 and Bcl-xL; it effectively diminishes tumor stemness and self-renewal by downregulating stem cell markers (CD44, CD133). Furthermore, it broadly blocks pro-survival pathways (e.g., NF-κB/PI3K/Src) and EGFR/HER family receptors, ultimately halting tumor growth and profoundly restoring chemosensitivity. Curcumin potently induces apoptosis by coordinately regulating apoptosis-related proteins (downregulating Bcl-2 and upregulating Bax and caspases), and disrupts the tumor-promoting inflammatory microenvironment by suppressing COX-2 and NF-κB. Additionally, it modulates non-coding RNAs (e.g., circ_0056618, miR-194-5p) to epigenetically inhibit tumor proliferation and overcome intrinsic chemoresistance. Curcumin specifically downregulates chemotherapeutic efflux pumps (ABCG2, P-gp) and key metabolic enzymes (TS). This effectively restores lethal intracellular drug concentrations and dismantles tumor drug-efflux mechanisms, successfully reversing the multidrug resistance phenotype. Curcumin not only suppresses pro-survival signaling (NF-κB, STAT3) but also downregulates key glycolytic enzymes (HKII, PKM2) and the glucose transporter (GLUT-1). This effectively dismantles the metabolic rewiring network that sustains HCC survival in high-glucose environments, thereby reactivating apoptotic pathways. (Bottom) Mechanism legend classification: The four differently colored blocks at the bottom of the legend clearly classify the mechanism modules in the chart above. The green shading represents “Regulation of Cell Proliferation & Apoptosis”. The pink shading represents “Reversal of Resistance & Optimization of Delivery”. The orange shading represents “Remodeling of Microenvironment & Metabolism”. The yellow shading represents “Targeting Stem Cells & Epigenetics”. HA-PEI hyaluronic acid-polyethyleneimine, TAMs tumor-associated macrophages, Pd palladium, GO graphene oxide, 5-FU 5-fluorouracil, FOLFOX folinic acid + 5-fluorouracil + oxaliplatin, Dox doxorubicin, NF-ĸB nuclear factor kappa-light-chain-enhancer of activated B cells, PI3K phosphoinositide 3-kinase, Src proto-oncogene tyrosine-protein kinase Src, EGFR epidermal growth factor receptor, HER human epidermal growth factor receptor, STAT3 signal transducer and activator of transcription 3, Bcl-2 B-cell lymphoma 2, Bcl-xL B-cell lymphoma-extra large, Bax Bcl-2-associated X protein, COX-2 cyclooxygenase-2, CD44/CD133 cluster of differentiation 44/133, ABCG2 ATP-binding cassette sub-family G member 2, P-gp P-glycoprotein, TS thymidylate synthase, HKII hexokinase II, PKM2 pyruvate kinase M2, GLUT-1 glucose transporter 1, HCC hepatocellular carcinoma, EMT epithelial-mesenchymal transition, ROS reactive oxygen species, SIRT1 sirtuin 1, PTEN phosphatase and tensin homolog, CSC cancer stem cell, TME tumor microenvironment
Paper: Advances of curcumin-loaded hydrogels for multimodal cancer therapeutics. Kexin Tang, et al. Discov Oncol. 2026 Dec;17(NA). PMC13133294, F2
Pathway figure: Synergistic mechanisms of curcumin-loaded hydrogels in multimodal cancer therapy: combinatorial strategies with chemotherapy, miRNA/genetic therapeutics, and photothermal/nanoagents
